6-paradol
Homo sapiens, Comparative Toxicogenomics Database, MeSH C421614

Effects on cell and tissue processes:
- 6-paradol results in decreased cellular metabolic process, in Uterus, Cell Line, Tumor (PMID 36341865)
